Curated chemical-gene interactions, Comparative Toxicogenomics Database
Organism: Homo sapiens

Interactions in context:
- CYP2C8 protein results in increased metabolism of the compound (PMID 17437965)
- CYP3A4 protein results in increased metabolism of the compound (PMID 17437965)

Compound: cinitapride (MeSH C045316)
